MMP12
Organism: Homo sapiens
Modification: cleavage
Protein name: Macrophage metalloelastase

Substrates and sites (the sources may list a subunit or partner of the modifying enzyme):
- F12: Gly376 [HPRD, SIGNOR; PMID 10930399]
- FGA: Ala20 [SIGNOR; PMID 10930399]; Leu433 [SIGNOR; PMID 10930399]; Phe540 [SIGNOR; PMID 10930399]
- PLAUR: Thr108 [HPRD; PMID 12195704]